Regulation of the axon cytoskeleton by PI3K signalling
Intracellular control of developmental and regenerative axon growth. Feng-Quan Zhou, et al. Philos Trans R Soc Lond B Biol Sci. 2006 Sep 29;361(1473):1575-1592. PMC1664665, Figure 2

Regulation of the axon cytoskeleton by PI3K signalling. Small GTPases, including Rac, Cdc42 and Rho, are major downstream mediators of PI3K signalling that regulate the cytoskeleton. Both Rac and Cdc42 are activated by neurotrophin signalling downstream of PI3K. Activated Rac can activate WAVE proteins and subsequently the Arp2/3 complex to promote actin polymerization that mediates lamellipodia formation. Rac can also activate PAK and LIM kinase (LIMK), which phosphorylates and inactivates the actin depolymerization factor cofilin. Cofilin is activated by dephosphorylation via the phosphatase Slingshot directly downstream of PI3K. Appropriate regulation of cofilin activity is important for actin polymerization. Cdc42 is mainly involved in regulation of actin filopodial formation, probably via the actin binding protein mDia. In addition to regulation of actin filaments, both Rac and Cdc42 regulate microtubule assembly and dynamics. Activated Rac at the lamellipodial leading edge can capture and stabilize dynamic microtubules via the interaction of its effector IQGAP1 with the microtubule plus end tracking proteins (+TIPs) Clip-170 and CLASP. Cdc42 may regulate microtubule dynamics via a conserved cell polarity pathway, Par3/6-aPKC, which in turn inactivates GSK-3 and promotes microtubule assembly via another +TIP, APC. There is also cross talk between Rac and Cdc42 mediated microtubule regulatory pathways. IQGAP1 can interact with APC downstream of Rac, whereas GSK-3 inactivation downstream of Cdc42 also regulates the CLASP–microtubule interaction. Another kinase, Akt, may also regulate GSK-3 activity downstream of PI3K. Although Rho is not directly regulated by PI3K, both Rac and Cdc42 can regulate Rho activity, and vise versa. Rho can regulate actin dynamics via actin-based motor protein myosin II. Activation of Rho kinase (ROCK) downstream of Rho leads to phosphorylation of myosin light chain (MLC) that is important for myosin II activation. Rho has also been shown to inactivate GSK-3 via mDia. Green arrows indicate activation, and red arrows indicate inhibition.

Automatic matches of the figure's words to Homo sapiens gene names (unchecked): CDC42, RHO, GSK3B, APC
